LINC00707 (Homo sapiens): relations recorded in Comparative Toxicogenomics Database

LINC00707 is affected by BKM120 [PMID 36139627]; Lactic Acid [PMID 30851411]; benzo[a]pyrene [PMID 32234424]; formaldehyde [PMID 28937961]; methylisothiazolinone [PMID 31629900]; sodium arsenite [PMID 34032870]; sotorasib [PMID 36139627]; trametinib [PMID 36139627].